Enzyme: BACE2
Organism: Homo sapiens
Modification: phosphorylation
Protein name: Beta-secretase 2

Substrates and sites (the sources may list a subunit or partner of the modifying enzyme):
1. APP: Thr668 [HPRD, KEA; PMID 10936190, 15178331, 8764598]; Thr724 [KEA; PMID 10936190, 15178331, 8764598]; Thr743 [HPRD, KEA, PhosphoSite, phosphoELM; PMID 10936190, 15178331, 8764598]